Regulatory mechanism of the PI3K-AKT signal pathway in different groups
Characterization of inflammatory factor-induced changes in mesenchymal stem cell exosomes and sequencing analysis of exosomal microRNAs. Chen Huang, et al. World J Stem Cells. 2019 Oct 26;11(10):859-890. PMC6828590, F11

Regulatory mechanism of the PI3K-AKT signal pathway in different groups. A: Vascular cell adhesion molecule-1 group; B: Tumor necrosis factor α group; C: Interleukin 6 group. Up-regulated genes are marked with red borders and down-regulated genes with green borders. Unchanged genes are marked with black borders.

Text mining of the figure suggests these Homo sapiens genes: MTOR, EIF4E, TSC1, TSC2, GAL, GRB2, BRCA1, TLR2, TLR4, RAC1, SYK, BCR, CD19, PBK, PDK1, CCND1, CDC37, PTEN, BAD, CASP9, RXRA, MDM2, EIF4B, IRS1, MYC, RBL2, GIP, AR
Text mining of the figure suggests these Mus musculus genes: Mtor, Eif4e, Tsc1, Tsc2, Gal, Grb2, ras, Brca1, Tlr2, Tlr4, Rac1, Syk, Bcr, Cd19, Pbk, Pdk1, Ccnd1, Cdc37, Pten, Fasl, Bad, Casp9, Gy, Rxra, Mdm2, Eif4b, Irs1, Myc, Rbl2, Fas, Gip, Drsi, Ar, Rip, ap
